# V-type proton ATPase subunit a, vacuolar isoform (VPH1, YOR270C, UniProt P32563); also called V-ATPase a 1 subunit, V-ATPase 95 kDa subunit, Vacuolar pH protein 1, Vacuolar proton pump a subunit, Vacuolar proton translocating ATPase subunit a 1

Organism: Saccharomyces cerevisiae S288C
Location: Vacuole membrane; Multi-pass membrane protein
General function: Energy production and conversion
Specific function: Subunit of the integral membrane V0 complex of vacuolar ATPase essential for assembly and catalytic activity. Is present only in vacuolar V-ATPase complexes. Enzymes containing this subunit have a 4-fold higher ratio of proton transport to ATP hydrolysis than complexes containing the Golgi/endosomal isoform and undergo reversible dissociation of V1 and V0 in response to glucose depletion. V-ATPase is responsible for acidifying a variety of intracellular compartments in eukaryotic cells

## Gene Ontology
Component: macromolecular complex; protein complex; proton-transporting two-sector ATPase complex, proton-transporting domain
Function: transporter activity; transmembrane transporter activity; substrate-specific transmembrane transporter activity; ion transmembrane transporter activity; cation transmembrane transporter activity; inorganic cation transmembrane transporter activity; monovalent inorganic cation transmembrane transporter activity; hydrogen ion transmembrane transporter activity
Process: purine nucleoside triphosphate biosynthetic process; purine ribonucleoside triphosphate biosynthetic process; ATP biosynthetic process; ATP synthesis coupled proton transport; nitrogen compound metabolic process; cellular nitrogen compound metabolic process; nucleobase, nucleoside, nucleotide and nucleic acid metabolic process; nucleobase, nucleoside and nucleotide metabolic process; nucleoside phosphate metabolic process; nucleotide metabolic process; purine nucleotide metabolic process; purine nucleotide biosynthetic process; metabolic process

## References
PMID 1385813, PMID 8896271, PMID 9153759, PMID 9169874, PMID 1491220, PMID 8798414, PMID 9506970, PMID 10329659, PMID 10473553, PMID 11278748, PMID 14562095, PMID 14562106, PMID 16847258, PMID 18407956